TMEM192 (transmembrane protein 192)
Signalling relations curated in SPIKE. Organism: Homo sapiens.

- Upstream: MYC activates (+) TMEM192 by transcription regulation. MYC putative target genes [Zeller 2006, PMID 17093053]
- Upstream: ATM regulates (effect not stated) TMEM192 by phosphorylation [Matsuoka 2007, PMID 17525332]